Organism: Bacillus mycoides (strain KBAB4) (Bacillus weihenstephanensis)

Sub-pathway: spermidine from putrescine
Step 1 of 1: Polyamine aminopropyltransferase, gene speE (BcerKBAB4_5164), UniProt A9VSG3, EC 2.5.1.16
  S-adenosyl 3-(methylsulfanyl)propylamine + putrescine = S-methyl-5'-thioadenosine + spermidine + H(+) [RHEA:12721]
  Location: Cytoplasm
  Function: Catalyzes the irreversible transfer of a propylamine group from the amino donor S-adenosylmethioninamine (decarboxy-AdoMet) to putrescine (1,4-diaminobutane) to yield spermidine.
  Evidence for the pathway: by sequence model

Pathway: spermidine biosynthesis (amine and polyamine biosynthesis) in Bacillus mycoides (strain KBAB4) (Bacillus weihenstephanensis).
